MNXR120667: reaction in the MetaNetX namespace

Reaction: NADH + H(+) + 3-oxo-(6Z,9Z,12Z,15Z,18Z)-tetracosapentaenoyl-CoA = (S)-3-hydroxy-(6Z,9Z,12Z,15Z,18Z)-tetracosapentaenoyl-CoA + NAD(+)
Mass and charge balanced.
EC numbers: 1.1.1

The same reaction in each source database:
- MetaCyc RXN-17115: (3S,6Z,9Z,12Z,15Z,18Z)-3-hydroxytetracosapentaenoyl-CoA + NAD+ => (6Z,9Z,12Z,15Z,18Z)-3-oxotetracosapentaenoyl-CoA + NADH + H+
- Rhea 39143: (S)-3-hydroxy-(6Z,9Z,12Z,15Z,18Z)-tetracosapentaenoyl-CoA + NAD(+) = 3-oxo-(6Z,9Z,12Z,15Z,18Z)-tetracosapentaenoyl-CoA + NADH + H(+)
- ModelSEED rxn43458: NAD + (3S,6Z,9Z,12Z,15Z,18Z)-3-hydroxytetracosa-6,9,12,15,18-pentaenoyl-CoA = NADH + H+ + (6Z,9Z,12Z,15Z,18Z)-3-Oxotetracosapenta-6,9,12,15,18-enoyl-CoA
